S-allylmercapto-N-acetylcysteine
Mus musculus, Comparative Toxicogenomics Database, MeSH C000598333

Interactions in context:
- S-allylmercapto-N-acetylcysteine inhibits the reaction [lipopolysaccharide, E coli O55-B5 results in decreased expression of HMOX1 protein] (PMID 37369159)
- S-allylmercapto-N-acetylcysteine inhibits the reaction [lipopolysaccharide, E coli O55-B5 results in increased secretion of IL1B protein] (PMID 37369159)
- S-allylmercapto-N-acetylcysteine inhibits the reaction [lipopolysaccharide, E coli O55-B5 results in increased expression of KEAP1 protein] (PMID 37369159)
- S-allylmercapto-N-acetylcysteine inhibits the reaction [lipopolysaccharide, E coli O55-B5 results in increased expression of MYD88 mRNA] (PMID 37369159)
- S-allylmercapto-N-acetylcysteine inhibits the reaction [lipopolysaccharide, E coli O55-B5 results in decreased expression of NFE2L2 protein] (PMID 37369159)
- S-allylmercapto-N-acetylcysteine inhibits the reaction [lipopolysaccharide, E coli O55-B5 results in decreased expression of NFKBIA protein] (PMID 37369159)
- S-allylmercapto-N-acetylcysteine inhibits the reaction [lipopolysaccharide, E coli O55-B5 results in increased expression of NOS2 mRNA] (PMID 37369159)
- S-allylmercapto-N-acetylcysteine inhibits the reaction [lipopolysaccharide, E coli O55-B5 results in increased expression of NOS2 protein] (PMID 37369159)
- S-allylmercapto-N-acetylcysteine inhibits the reaction [lipopolysaccharide, E coli O55-B5 results in increased expression of RELA mRNA] (PMID 37369159)
- S-allylmercapto-N-acetylcysteine inhibits the reaction [lipopolysaccharide, E coli O55-B5 results in increased expression of RELA protein] (PMID 37369159)
- S-allylmercapto-N-acetylcysteine inhibits the reaction [lipopolysaccharide, E coli O55-B5 results in increased expression of TLR4 mRNA] (PMID 37369159)

Effects on cell and tissue processes:
- S-allylmercapto-N-acetylcysteine inhibits the reaction [[lipopolysaccharide, E coli O55-B5 results in increased detection of oxidative stress] which results in increased abundance of Malondialdehyde], in Lung (PMID 37369159)
- S-allylmercapto-N-acetylcysteine inhibits the reaction [[lipopolysaccharide, E coli O55-B5 results in increased detection of oxidative stress] which results in increased abundance of Malondialdehyde], in Serum (PMID 37369159)
- S-allylmercapto-N-acetylcysteine inhibits the reaction [lipopolysaccharide, E coli O55-B5 results in increased leukocyte migration involved in inflammatory response], in Lung (PMID 37369159)
- S-allylmercapto-N-acetylcysteine inhibits the reaction [[lipopolysaccharide, E coli O55-B5 affects nitric oxide metabolic process] which results in increased secretion of Nitric Oxide], in Lung (PMID 37369159)
- S-allylmercapto-N-acetylcysteine inhibits the reaction [lipopolysaccharide, E coli O55-B5 results in decreased superoxide dismutase activity], in Lung (PMID 37369159)
